yakuchinone-A
organism not stated, Comparative Toxicogenomics Database, MeSH C042566

Effects on cell and tissue processes:
- yakuchinone-A affects membrane lipid catabolic process (PMID 24070160)
- yakuchinone-A results in increased positive regulation of removal of superoxide radicals (PMID 24070160)
